Double strand break repair and homologous recombination

Organism: Plasmodium falciparum 3D7
Source: Malaria Parasite Metabolic Pathways (MPMP)

Category: Genetic Information Processing > Replication

Roles in the map and the genes that fill them:
- DNA ligase I (EC 6.5.1.1): PF3D7_1304100
- DNA Pol I (EC 2.7.7.7): PF3D7_0625300 (mitochondrial DNA polymerase)
- FANCJ-like helicase, putative (EC 3.6.4.12): PF3D7_1408400
- Mre11 (EC 3.1.11.-): PF3D7_0107800 (double-strand break repair protein MRE11)
- Rad50: PF3D7_0605800 (DNA repair protein RAD50, putative)
- Rad51: PF3D7_0816800 (meiotic recombination protein DMC1, putative); PF3D7_1107400 (DNA repair protein RAD51)
- Rad54 (EC 3.6.4.12): PF3D7_0803400 (DNA repair and recombination protein RAD54, putative)
- RPA: PF3D7_0409600 (replication protein A1, large subunit); PF3D7_0904800 (replication protein A1, small fragment)
- SAE2: PF3D7_1031300 (SAE2 domain-containing protein, putative)
- Spo11: PF3D7_1027600 (meiotic recombination protein spo11-2, putative)
- Spo11 (EC 5.99.1.3): PF3D7_1217100 (meiotic recombination protein SPO11, putative)
